Vasp (MGI:MGI:109268)
Organism: Mus musculus
Type: Gene Ontology causal activity model

Annotated activities:
- Vasp has identical protein binding [direct assay: PMID 24076653]
- Vasp acts causally upstream of or within neural tube closure [genetic interaction: PMID 15371503]
- Vasp acts causally upstream of or within actin cytoskeleton organization (occurs in neural tube; occurs in columnar/cuboidal epithelial cell) [genetic interaction: PMID 15371503]
- Vasp acts causally upstream of or within axon guidance (occurs in future spinal cord) [genetic interaction: PMID 15371503]
- Vasp acts causally upstream of or within actin filament polymerization [direct assay: PMID 24076653]
- Vasp acts causally upstream of or within filopodium assembly [physical interaction: PMID 24076653]
- Vasp acts causally upstream of or within axon guidance (occurs in telencephalon) [genetic interaction: PMID 15371503]
- Vasp has protein binding; input Vasp [physical interaction: PMID 15465019]
- Vasp has protein binding; occurs in CNS neuron (sensu Vertebrata); occurs in cerebral cortex [physical interaction: PMID 20417104]
- Vasp has protein binding [physical interaction: PMID 24076653]
Other statements:
- Vasp (active in lamellipodium) [direct assay: PMID 24076653]
- Vasp (active in plasma membrane) [direct assay: PMID 24076653]
- Vasp (located in filopodium) [direct assay: PMID 15148305]
- Vasp (located in focal adhesion) [direct assay: PMID 15148305]
- Vasp (located in lamellipodium) [direct assay: PMID 15148305]